EC 1.1.1.222: (R)-4-hydroxyphenyllactate dehydrogenase (BRENDA)
KEGG pathways: Biosynthesis of secondary metabolites; Tyrosine metabolism; Ubiquinone and other terpenoid-quinone biosynthesis
MetaCyc pathways: 4-hydroxybenzoate biosynthesis I (eukaryotes); L-tyrosine degradation V (reductive Stickland reaction); rosmarinic acid biosynthesis I